Organism: Halalkalibacterium halodurans (strain ATCC BAA-125 / DSM 18197 / FERM 7344 / JCM 9153 / C-125) (Bacillus halodurans)

Sub-pathway: N-formimidoyl-L-glutamate from L-histidine
Step 1 of 3: Histidine ammonia-lyase, gene hutH (BH1982), UniProt Q9KBE6, EC 4.3.1.3
  L-histidine = trans-urocanate + NH4(+) [RHEA:21232]
  Location: Cytoplasm
  Evidence for the pathway: by sequence model
Step 2 of 3: Urocanate hydratase, gene hutU (BH1983), UniProt Q9KBE5, EC 4.2.1.49
  4-imidazolone-5-propanoate = trans-urocanate + H2O [RHEA:13101]
  Cofactors: NAD(+)
  Location: Cytoplasm
  Function: Catalyzes the conversion of urocanate to 4-imidazolone-5-propionate.
  Evidence for the pathway: by sequence model
Step 3 of 3: Imidazolonepropionase, gene hutI (BH1984), UniProt Q9KBE4, EC 3.5.2.7
  4-imidazolone-5-propanoate + H2O = N-formimidoyl-L-glutamate [RHEA:23660]
  Cofactors: Zn(2+), Fe(3+)
  Location: Cytoplasm
  Function: Catalyzes the hydrolytic cleavage of the carbon-nitrogen bond in imidazolone-5-propanoate to yield N-formimidoyl-L-glutamate. It is the third step in the universal histidine degradation pathway.
  Evidence for the pathway: by sequence model

Sub-pathway: L-glutamate from N-formimidoyl-L-glutamate (hydrolase route)
Step 1 of 1: Formimidoylglutamase, gene hutG (BH1985), UniProt Q9KBE3, EC 3.5.3.8
  N-formimidoyl-L-glutamate + H2O = formamide + L-glutamate [RHEA:22492]
  Cofactors: Mn(2+)
  Function: Catalyzes the conversion of N-formimidoyl-L-glutamate to L-glutamate and formamide.
  Evidence for the pathway: by sequence model

Pathway: L-histidine degradation into L-glutamate (amino-acid degradation) in Halalkalibacterium halodurans (strain ATCC BAA-125 / DSM 18197 / FERM 7344 / JCM 9153 / C-125) (Bacillus halodurans).
